Organism: Homo sapiens
Source: iPTMnet

Substrates (phosphorylation sites) (1):
- HMGA1 (high mobility group AT-hook 1): S36 (UniProt); T53 (UniProt); T78 (UniProt); PMID 17081983, 17924679, 12653562

Enzyme: CDC2 (cyclin dependent kinase 1)
